Physiological mechanisms of the SV trafficking cycle at the presynaptic terminal
Disruption of Synaptic Vesicle Trafficking in Alzheimer’s and Parkinson’s Disease: Mechanisms and Therapeutic Implication. Youyang Zhu, et al. Int J Mol Sci. 2026 Apr;27(7). PMC13073225, F1

The physiological mechanisms of the SV trafficking cycle at the presynaptic terminal. ① Vesicle Clustering and Pool Maintenance: Under resting conditions, Synapsin I undergoes liquid–liquid phase separation (LLPS), forming droplet-like condensates that cluster SVs into a reserve pool, thereby restricting their diffusion. ② Docking, Priming, and SNARE Assembly: SVs are recruited to the active zone membrane. Orchestrated by scaffold proteins RIM, Munc13, and Munc18, the vesicular v-SNARE (VAMP2) and plasma membrane t-SNAREs (Syntaxin-1/SNAP-25) assemble into a “half-zippered” state, preparing the vesicle for rapid release. ③ Calcium-Triggered Fusion: Upon action potential arrival, voltage-gated calcium channels open, allowing Ca2+ influx. Ca2+ binds to the C2 domains of Synaptotagmin-1 (Syt1), triggering its insertion into the plasma membrane. This action catalyzes the full zippering of the SNARE complex (“Full-zippered” state), forcing the fusion pore open for neurotransmitter release. ④ Endocytosis and Recycling: Following fusion, vesicle membranes are retrieved. The diagram depicts the ultrafast “Kiss-Shrink-Escape” pathway, where vesicles form a transient pore, shrink in surface area, and rapidly detach. The traditional Clathrin-mediated endocytosis (CME) pathway (coated pit) is shown as an alternative mechanism

Possible Homo sapiens genes, matched automatically to the figure's text: SNAR-E, VAMP2, SNAP25
